Gorab (MGI:MGI:2138271)
Organism: Mus musculus
Type: Gene Ontology causal activity model

Annotated activities:
- Gorab acts causally upstream of or within hair follicle morphogenesis (occurs in skin; occurs in fibroblast) [PMID 26967474]
- Gorab acts causally upstream of or within non-motile cilium assembly [PMID 26967474]
- Gorab acts causally upstream of or within positive regulation of smoothened signaling pathway (part of dorsal/ventral neural tube patterning) [PMID 26967474]